Reaction: H2O + Maltitol 6-phosphate <-> alpha-D-Glucose 6-phosphate + D-Sorbitol (SABIO-RK)

Klebsiella pneumoniae: maltose-6'-phosphate glucosidase (EC 3.2.1.122), aglB (Q9AGA6). Source: Metabolism of sucrose and its five linkage-isomeric alpha-D-glucosyl-D-fructoses by Klebsiella pneumoniae. Participation and properties of sucrose-6-phosphate hydrolase and phospho-alpha-glucosidase (PMID 11473129).
  - H2O + Maltitol 6-phosphate => D-Sorbitol + alpha-D-Glucose 6-phosphate; cofactor Mn2+, NAD+; recombinant; pH 7.5; concentration(Maltitol 6-phosphate) 0.0002 to 0.004 M, Km(Maltitol 6-phosphate) 0.00082 ± 0.00023 M, concentration(NAD+) 0.001 M, Vmax 3.117e-05 ± 3.5e-06 mol s^-1 g^-1, concentration(Mn2+) 0.001 M, concentration(unknown compound) 0.045 mg/ml